# steroid C-25 hydroxylase alpha subunit
KEGG ortholog K24713
Symbol: s25dA
EC: 1.17.99.10

## Functional classification
  KEGG Orthology (KO) > Brite Hierarchies > Protein families: signaling and cellular processes > Transporters
  Enzymes > 1. Oxidoreductases > 1.17  Acting on CH or CH2 groups > 1.17.99  With unknown physiological acceptors > 1.17.99.10  steroid C-25 hydroxylase
  Transporters > Other transporters > Transmembrane electron carriers

## Cross-references
  COG: COG:5013
  TC: 5.A.3

## References
  Dermer J and Fuchs G. Molybdoenzyme that catalyzes the anaerobic hydroxylation of a tertiary carbon atom in the side chain of cholesterol. J Biol Chem 287:36905-16 (2012) doi:10.1074/jbc.M112.407304
